BTC (betacellulin)
Signalling relations curated in SPIKE. Organism: Homo sapiens.

- Interacts with: S100A4 [PMID 19740107]; MMP9 (IP) [PMID 16189514]